Hypoxia on HIF-1A
Metabolic Reprogramming and the Recovery of Physiological Functionality in 3D Cultures in Micro-Bioreactors . Krzysztof Wrzesinski, et al. Bioengineering (Basel). 2018 Mar;5(1):22. PMC5874888, F4

Effects of hypoxia on HIF-1α. The thickness of the line indicates the ratio of protein amount in thre—dimensional (3D) cultures compared to 2D cultures. Dotted lines indicate reduced expression. Green lines ending in arrowheads indicate activators, while red lines ending in a bar indicate inhibitory activity. Dotted-boxes indicate links to other pathway figures.

Candidate Homo sapiens genes, from OCR of the figure and alias matching: CAT, SIAH2, PDK1, LONP1, P4HA1, MTOR, VHL, HK2, RPS6KA3, CCN2, SLC25A1, LDHA
Candidate Mus musculus genes, from OCR of the figure and alias matching: Cat, Siah2, Pdk1, Lonp1, P4ha1, Mtor, Vhl, Hif1a, Hk2, Rps6ka3, Ccn2, Slc25a1, Ldha
